A KEGG ortholog group

[Functional classification]
* KEGG Orthology (KO) > Brite Hierarchies > Protein families: signaling and cellular processes > Transporters
* Transporters > Other transporters > Electrochemical potential-driven transporters

The ortholog described above: boron transporter
KEGG ortholog K24194
Symbol: BOR

[Genes in model organisms]
* Saccharomyces cerevisiae (budding yeast): BOR1
* Arabidopsis thaliana (thale cress): BOR4, BOR5, BOR1, AT3G06450, AT3G62270, AT4G32510, AT5G25430
* Schizosaccharomyces pombe (fission yeast): bor1
* Oryza sativa japonica (Japanese rice): 107275818, 4326215, 4337963, 4352546

[Cross-references]
* GO: 0080139
* TC: 2.A.31.3

[References]
* Takano J et al. Arabidopsis boron transporter for xylem loading. Nature 420:337-40 (2002) doi:10.1038/nature01139
* Takano J et al. Saccharomyces cerevisiae Bor1p is a boron exporter and a key determinant of boron tolerance. FEMS Microbiol Lett 267:230-5 (2007) doi:10.1111/j.1574-6968.2006.00556.x
